Pathway figure: REM Sleep Behavior Disorder: Updated Review of the Core Features, the RBD-Neurodegenerative Disease Association, Evolving Concepts, Controversies, and Future Directions
Paper: REM Sleep Behavior Disorder: Updated Review of the Core Features, the RBD-Neurodegenerative Disease Association, Evolving Concepts, Controversies, and Future Directions. Bradley F. Boeve. Ann N Y Acad Sci. ;1184:15-54. PMC2902006, F3

Caption: Excitatory projections represented by ⊕, inhibitory projections represented by ⊖, with the size of these symbols representing the relative effect of each projection on the synapsing nuclei. Nuclei are represented by circles or ovals, with solid colored circles and ovals reflecting those with normal populations of neurons, and speckled circles and ovals reflecting those with significantly reduced populations of neurons. An X reflects ablation of a nucleus. The relative tonic influences of each projection are represented by line thickness, with thicker lines depicting stronger influences, thinner lines depicting weaker influences, and dashed and dotted lines depicting weak influences due to damage to neurons in the respective nuclei. The REM-off region is represented by the vlPAG and LPT in red, and the REM-on region is represented by the PC and SLD in green. The SLD (or analogous nucleus in humans) projects to spinal interneurons (“direct route,” denoted by the dotted line from SLD to spinal interneurons) and likely represents the final common pathway that causes active inhibition of skeletal muscle activity in REM sleep. The “indirect route,” denoted by the dashed line from SLD to the MCRF to the spinal interneurons, may also contribute to EMG atonia. However, in humans, it is not yet known whether lesions in structures which project to and from the MCRF, and lesioning the MCRF itself, are critical in affecting EMG atonia during REM sleep. EMG=electromyographic, eVLPO= extended part of the ventrolateral preoptic nucleus, LC=locus coeruleus, LDTN=laterodorsal tegmental nucleus, LPT=lateral pontine tegmentum, MCRF=magnocellular reticular formation, PC=pre-coeruleus, PPN=pedunculopontine nucleus, REM=rapid eye movement, RN=raphe nucleus, SLD=sublaterodorsal nucleus, vlPAG=ventrolateral part of the periaqueductal grey matter. See text for details. From Boeve et al, Brain 2007;130:2770-2788. Reprinted with permission from Oxford University Press.
